Organism: Haemophilus influenzae (strain ATCC 51907 / DSM 11121 / KW20 / Rd)

Member: Anhydro-N-acetylmuramic acid kinase, gene anmK (HI_0753), UniProt P44861, EC 2.7.1.170
  1,6-anhydro-N-acetyl-beta-muramate + ATP + H2O = N-acetyl-D-muramate 6-phosphate + ADP + H(+) [RHEA:24952]
  Function: Catalyzes the specific phosphorylation of 1,6-anhydro-N-acetylmuramic acid (anhMurNAc) with the simultaneous cleavage of the 1,6-anhydro ring, generating MurNAc-6-P. Is required for the utilization of anhMurNAc either imported from the medium or derived from its own cell wall murein, and thus plays a role in cell wall recycling.
  Evidence for the pathway: by sequence model
Member: UDP-N-acetylmuramate--L-alanyl-gamma-D-glutamyl-meso-2,6-diaminoheptandioate ligase, gene mpl (HI_0121), UniProt P43948, EC 6.3.2.45
  UDP-N-acetyl-alpha-D-muramate + L-alanyl-gamma-D-glutamyl-meso-2,6-diaminopimelate + ATP = UDP-N-acetyl-alpha-D-muramoyl-L-alanyl-gamma-D-glutamyl-meso-2,6-diaminopimelate + ADP + phosphate + H(+) [RHEA:29563]
  Cofactors: Mg(2+)
  Evidence for the pathway: by sequence model
Member: N-acetylmuramic acid 6-phosphate etherase, gene murQ (HI_0754), UniProt P44862, EC 4.2.1.126
  N-acetyl-D-muramate 6-phosphate + H2O = N-acetyl-D-glucosamine 6-phosphate + (R)-lactate [RHEA:26410]
Member: N-acetyl-D-glucosamine kinase, gene nagK (HI_0182), UniProt P44554, EC 2.7.1.59
  N-acetyl-D-glucosamine + ATP = N-acetyl-D-glucosamine 6-phosphate + ADP + H(+) [RHEA:17417]
  Function: Catalyzes the phosphorylation of N-acetyl-D-glucosamine (GlcNAc) derived from cell-wall degradation, yielding GlcNAc-6-P.
  Evidence for the pathway: by sequence model
Member: Beta-hexosaminidase, gene nagZ (HI_0959), UniProt P44955, EC 3.2.1.52
  Hydrolysis of terminal non-reducing N-acetyl-D-hexosamine residues in N-acetyl-beta-D-hexosaminides.
  Location: Cytoplasm
  Evidence for the pathway: by sequence model

Pathway: peptidoglycan recycling (cell wall biogenesis) in Haemophilus influenzae (strain ATCC 51907 / DSM 11121 / KW20 / Rd).
